Glutathione biosynthesis in Caenorhabditis elegans

Class: Sulfur metabolism

Sub-pathway: glutathione from L-cysteine and L-glutamate
Step 1 of 2: Glutamate--cysteine ligase, gene gcs-1, UniProt Q20117, EC 6.3.2.2
  L-cysteine + L-glutamate + ATP = gamma-L-glutamyl-L-cysteine + ADP + phosphate + H(+) [RHEA:13285]
  Function: Plays a role in resistance to arsenite (PubMed:23593298). May play a role in the oxidative stress response induced by reactive oxygen species produced during infection by pathogenic bacteria (PubMed:22216003). Together with trxr-1, required for the reduction of disulfide groups in the cuticle during molting (PubMed:21199936).
